Ak8 (MGI:MGI:1916120)
Organism: Mus musculus
Type: Gene Ontology causal activity model

Annotated activities:
- Ak8 acts causally upstream of or within ventricular system development (results in development of lateral ventricle) [PMID 21746835]
Other statements:
- Ak8 (located in axoneme (part of sperm)) [PMID 24740601]
- Ak8 (located in sperm flagellum (part of sperm)) [PMID 24740601]